Organism: Dictyostelium discoideum (Social amoeba)

Sub-pathway: lanosterol from farnesyl diphosphate
Step 1 of 3: Squalene synthase, gene fdfT, UniProt Q54DR1, EC 2.5.1.21
  2 (2E,6E)-farnesyl diphosphate + NADPH + H(+) = squalene + 2 diphosphate + NADP(+) [RHEA:32295]
  2 (2E,6E)-farnesyl diphosphate + NADH + H(+) = squalene + 2 diphosphate + NAD(+) [RHEA:32299]
  Cofactors: Mg(2+)
  Location: Endoplasmic reticulum membrane; Multi-pass membrane protein

Pathway: lanosterol biosynthesis (terpene metabolism) in Dictyostelium discoideum (Social amoeba).
